Molecular mechanisms involved in glucosensing in the gastrointestinal tract
Glucosensing in the gastrointestinal tract: Impact on glucose metabolism. Audren Fournel, et al. Am J Physiol Gastrointest Liver Physiol. 2016 May 1;310(9):G645-G658. PMC4867329, F2

Molecular mechanisms involved in glucosensing in the gastrointestinal tract. A: in enterocytes, transport of glucose occurs by SGLT-1, following the Na+ electrochemical potential gradient across the apical membrane until its intracellular concentration is sufficiently elevated. Glucose is transported outside of enterocytes by facilitated diffusion through GLUT-2, localized on the basolateral membrane of the cell. Saturation of SGLT-1, depending on the luminal glucose concentration, is associated with an increase of GLUT-2 translocation to the apical membrane. B: in brush cells, the glucose trafficking signal transduction pathway involves GLUT-2 transporters. This mechanism is coupled with TAS1R2/TAS1R3 sweet taste receptor activation that was described for taste buds. C: enteroendocrine cells (EEC) receive glucose stimulation via sweet taste receptor activation, as described below, but GLUT-2 also trigger the entry of glucose into the glycolytic pathway to generate ATP. This increase in ATP leads to closure of ATP sensitive potassium channels (KATP) channels, membrane depolarization, opening of Ca2+ channels, and release of hormones like glucose-dependent insulinotropic polypeptide (GIP) and glucagon-like peptide-1 (GLP-1); note that membrane depolarization can be induced by glucose itself. D: enteric neurons are glucosensitive: extracellular glucose removal leads to hyperpolarization and decreases in their membrane input resistance. The excitation of these neurons is mediated by inhibition of KATP channels or by SGLT-3. They can also be activated by gastrointestinal (GI) hormones secreted by EECs in response to glucose detection. Enteric neurons can activate neighboring neurons or transmit glycemic information to the brain via nervous afferents.

Text mining of the figure suggests these Homo sapiens genes: TAS1R3, TAS1R2, GIP
